MNXR207115: reaction in the MetaNetX namespace

Reaction: (R)-3-Hydroxypalmitoyl-ACP (MNXM1563634) + NADP(+) (MNXM5) = 3-Oxohexadecanoyl-ACP (MNXM1563653) + NADPH (MNXM738702)
Not balanced or not checked.
Compounds:
- (R)-3-Hydroxypalmitoyl-ACP (MNXM1563634; vmhM:HC01326), C16H31O2S*, charge 0, SMILES [*]SC(=O)C[C@H](O)CCCCCCCCCCCCC
- NADP(+) (MNXM5; chebi:58349), C21H25N7O17P3, charge -3, SMILES NC(=O)C1=CC=C[N+]([C@@H]2O[C@H](COP(=O)([O-])OP(=O)([O-])OC[C@H]3O[C@@H](N4C=NC5=C4N=CN=C5N)[C@H](OP(=O)([O-])[O-])[C@@H]3O)[C@@H](O)[C@H]2O)=C1
- 3-Oxohexadecanoyl-ACP (MNXM1563653; vmhM:HC01605), C16H29O2S*, charge 0, SMILES [*]SC(=O)CC(=O)CCCCCCCCCCCCC
- NADPH (MNXM738702; chebi:57783), C21H26N7O17P3, charge -4, SMILES NC(=O)C1=CN([C@@H]2O[C@H](COP(=O)([O-])OP(=O)([O-])OC[C@H]3O[C@@H](N4C=NC5=C4N=CN=C5N)[C@H](OP(=O)([O-])[O-])[C@@H]3O)[C@@H](O)[C@H]2O)C=CC1

The same reaction in each source database:
- VMH r0696: Nicotinamide adenine dinucleotide phosphate + (R)-3-Hydroxypalmitoyl-ACP => h + Nicotinamide adenine dinucleotide phosphate - reduced + 3-Oxohexadecanoyl-ACP
